A human signalling or metabolic network element (an asterisk marks a variant)

Definition
(EIF2AK1,EIF2AK2,EIF2AK3,EIF2AK4) -- (EIF2S1+Pi)+(EIF2S2+EIF2S3)+GDP -> (EIF2S1+Pi+EIF2S2+EIF2S3+GDP+EIF2B)

Steps
1. (EIF2AK1,EIF2AK2,EIF2AK3,EIF2AK4) binds (EIF2S1+Pi)+(EIF2S2+EIF2S3)+GDP ((EIF2S1+Orthophosphate)+(EIF2S2+EIF2S3)+GDP).
2. (EIF2S1+Pi)+(EIF2S2+EIF2S3)+GDP leads to (EIF2S1+Pi+EIF2S2+EIF2S3+GDP+EIF2B) (EIF2S1+Orthophosphate+EIF2S2+EIF2S3+GDP+EIF2B1+EIF2B2+EIF2B3+EIF2B4+EIF2B5).

Metabolites
- Orthophosphate (C00009)
- GDP (C00035)

Genes
- EIF2AK1; eukaryotic translation initiation factor 2-alpha kinase 1 isoform a (GeneID 27102)
- EIF2AK2; interferon-induced, double-stranded RNA-activated protein kinase isoform a (GeneID 5610)
- EIF2AK3; eukaryotic translation initiation factor 2-alpha kinase 3 isoform 1 precursor (GeneID 9451)
- EIF2AK4; eIF-2-alpha kinase GCN2 (GeneID 440275)
- EIF2S1; eukaryotic translation initiation factor 2 subunit 1 (GeneID 1965)
- EIF2S2; eukaryotic translation initiation factor 2 subunit 2 isoform 1 (GeneID 8894)
- EIF2S3; eukaryotic translation initiation factor 2 subunit 3 (GeneID 1968)
- EIF2B1; translation initiation factor eIF2B subunit alpha (GeneID 1967)
- EIF2B2; translation initiation factor eIF2B subunit beta (GeneID 8892)
- EIF2B3; translation initiation factor eIF2B subunit gamma isoform 1 (GeneID 8891)
- EIF2B4; translation initiation factor eIF2B subunit delta isoform 2 (GeneID 8890)
- EIF2B5; translation initiation factor eIF2B subunit epsilon (GeneID 8893)

This network is Inactive complex formation by phosphorylation of eIF2alpha.
KEGG network element N02048, Homo sapiens
Type: Reference

Network maps
- Integrated stress response (ISR) signaling pathway (nt06552)

Pathways
- Integrated stress response (ISR) signaling pathway (hsa04156)

References
- Gordiyenko Y et al. Structural basis for the inhibition of translation through eIF2alpha phosphorylation. Nat Commun 10:2640 (2019) doi:10.1038/s41467-019-10606-1
- Yerlikaya A. Heme-regulated inhibitor: an overlooked eIF2alpha kinase in cancer investigations. Med Oncol 39:73 (2022) doi:10.1007/s12032-022-01668-1
- Holcik M. Could the eIF2alpha-Independent Translation Be the Achilles Heel of Cancer? Front Oncol 5:264 (2015) doi:10.3389/fonc.2015.00264
